1,4-alpha-D-Glucan
KEGG glycan G10495
Also called: 1,4-alpha-Glucan; Amylose; Maltodextrin; (Glc)1 (*)2

[Properties]
* Composition: (Glc)1 (*)2

[Reactions]
* 1,4-alpha-D-Glucan(n) + ADP-glucose <=> 1,4-alpha-D-Glucan(n+1) + ADP (R06049, EC 2.4.1.21)
* 1,4-alpha-D-Glucan(n) + Orthophosphate <=> 1,4-alpha-D-Glucan(n-1) + D-Glucose 1-phosphate (R06050, EC 2.4.1.1)
* 1,4-alpha-D-Glucan(n) + UDP-D-glucose <=> 1,4-alpha-D-Glucan(n+1) + UDP (R06051, EC 2.4.1.11)
* 1,4-alpha-D-Glucan(n) + Sucrose <=> 1,4-alpha-D-Glucan(n+1) + D-Fructose (R06052, EC 2.4.1.4)
* 1,4-alpha-D-Glucan + n D-Glucose <=> n Maltose (R06069, EC 2.4.1.25)
* Starch + H2O <=> 1,4-alpha-D-Glucan + alpha-D-Glucose (R06158, EC 3.2.1.33)
* Cyclomaltodextrin + H2O <=> 1,4-alpha-D-Glucan (R06160, EC 3.2.1.54)
* 1,6-alpha-D-Glucan(m) + 1,4-alpha-D-Glucan(n) <=> 1,6-alpha-D-Glucan(m+1) + 1,4-alpha-D-Glucan(n-1) (R06184, EC 2.4.1.2)
* Starch + Orthophosphate <=> 1,4-alpha-D-Glucan + D-Glucose 1-phosphate (R06185, EC 2.4.1.1)
* 1,4-alpha-D-Glucan <=> Starch (R06186, EC 2.4.1.18)
* 1,4-alpha-D-Glucan(n+1) <=> G10589(n) (R06243, EC 5.4.99.15)

[Classification]
* Compounds with biological roles > Carbohydrates > Polysaccharides > Homopolysaccharides

[Comment]
* Same as: C00718 C01935 D02329

[Cross-references]
* GlyTouCan: G05740LL
